MNXR150938: reaction in the MetaNetX namespace

Reaction: 2 H(+) (MNXM1) + Mycinamicin V (MNXM62690) + O2 (MNXM735438) + NADPH (MNXM738702) = NADP(+) (MNXM5) + mycinamicin II (MNXM738938) + H2O (WATER)
Mass and charge balanced.
Compounds:
- H(+) (MNXM1; mnx:PROTON), H, charge 1, SMILES [H+]
- Mycinamicin V (MNXM62690; chebi:220101), C37H61NO12, charge 0, SMILES CC[C@H]1OC(=O)/C=C/[C@H](C)[C@@H](O[C@@H]2O[C@H](C)C[C@H](N(C)C)[C@H]2O)[C@@H](C)C[C@@H](C)C(=O)/C=C/C=C/[C@]1(O)CO[C@@H]1O[C@H](C)[C@@H](O)[C@@H](OC)[C@H]1OC
- O2 (MNXM735438; chebi:15379), O2, charge 0, SMILES O=O
- NADPH (MNXM738702; chebi:57783), C21H26N7O17P3, charge -4, SMILES NC(=O)C1=CN([C@@H]2O[C@H](COP(=O)([O-])OP(=O)([O-])OC[C@H]3O[C@@H](N4C=NC5=C4N=CN=C5N)[C@H](OP(=O)([O-])[O-])[C@@H]3O)[C@@H](O)[C@H]2O)C=CC1
- NADP(+) (MNXM5; chebi:58349), C21H25N7O17P3, charge -3, SMILES NC(=O)C1=CC=C[N+]([C@@H]2O[C@H](COP(=O)([O-])OP(=O)([O-])OC[C@H]3O[C@@H](N4C=NC5=C4N=CN=C5N)[C@H](OP(=O)([O-])[O-])[C@@H]3O)[C@@H](O)[C@H]2O)=C1
- mycinamicin II (MNXM738938; metacycM:CPD-13822), C37H62NO13, charge 1, SMILES CC[C@H]1OC(=O)/C=C/[C@H](C)[C@@H](O[C@@H]2O[C@H](C)C[C@H]([NH+](C)C)[C@H]2O)[C@@H](C)C[C@@H](C)C(=O)/C=C/[C@@H]2O[C@H]2[C@]1(O)CO[C@@H]1O[C@H](C)[C@@H](O)[C@@H](OC)[C@H]1OC
- H2O (WATER; mnx:WATER), H2O, charge 0, SMILES [H]O[H]
EC numbers: 1.14.13

The same reaction in each source database:
- MetaCyc RXN-15050: mycinamicin V + dioxygen + NADPH + H+ => mycinamicin II + H2O + NADP+
- ModelSEED rxn44210: NADPH + O2 + H+ + Mycinamicin V = H2O + NADP + Mycinamicin II
